CPD-17397 (cpd36511) in ModelSEED biochemistry

formula C18H31O2R, charge 0; SMILES *C(=O)CCCCCCC/C=C\C[C@H](O)CC/C=C\CC

Synonyms: a [glycerolipid]-(9Z,12R,15Z)-12-hydroxyoctadeca-9,15-dienoate; a [glycerolipid]-densipolate; a [glycerolipid]-densipolic acid

MetaCyc CPD-17397

Formed in:
- H+ + RH + densipoloyl-CoA <=> CoA + CPD-17397 (rxn46267)
- O2 + 2 H+ + 2 FERROCYTOCHROME-B5 + CPD-17396 <=> 2 H2O + 2 FERRICYTOCHROME-B5 + CPD-17397 (rxn46827)